Left side:
- urate [7,9-dihydro-1H-purine-2,6,8(3H)-trione] (inside): CHEBI:17775; formula C5H4N4O3, charge 0; SMILES O=c1[nH]c(=O)c2[nH]c(=O)[nH]c2[nH]1
- ATP [ATP(4−)]: CHEBI:30616; formula C10H12N5O13P3, charge -4; SMILES Nc1ncnc2c1ncn2[C@@H]1O[C@H](COP(=O)([O-])OP(=O)([O-])OP(=O)([O-])[O-])[C@@H](O)[C@H]1O
- H2O [water]: CHEBI:15377; formula H2O, charge 0; SMILES O
Right side:
- urate [7,9-dihydro-1H-purine-2,6,8(3H)-trione] (outside): CHEBI:17775; formula C5H4N4O3, charge 0; SMILES O=c1[nH]c(=O)c2[nH]c(=O)[nH]c2[nH]1
- ADP [ADP(3−)]: CHEBI:456216; formula C10H12N5O10P2, charge -3; SMILES Nc1ncnc2c1ncn2[C@@H]1O[C@H](COP(=O)([O-])OP(=O)([O-])[O-])[C@@H](O)[C@H]1O
- phosphate [hydrogenphosphate]: CHEBI:43474; formula HO4P, charge -2; SMILES O=P([O-])([O-])O
- H(+) [hydron]: CHEBI:15378; formula H, charge 1; SMILES [H+]
Reaction SMILES (left to right): O=C1NC(=O)C2=C(N1)NC(=O)N2.NC1=NC=NC2=C1N=CN2[C@@H]1O[C@H](COP(=O)([O-])OP(=O)([O-])OP(=O)([O-])[O-])[C@@H](O)[C@H]1O.[H]O[H]>>O=C1NC(=O)C2=C(N1)NC(=O)N2.NC1=NC=NC2=C1N=CN2[C@@H]1O[C@H](COP(=O)([O-])OP(=O)([O-])[O-])[C@@H](O)[C@H]1O.O=P([O-])([O-])O.[H+]
Status: approved, transport across a membrane, chemically balanced.

Enzymes curated in Swiss-Prot (10 proteins, 6 organisms):
- Homo sapiens (Human): ABCC4, ATP-binding cassette sub-family C member 4 (O15439; physiological direction left-to-right; experimental; PMID:15454390); ABCG2, Broad substrate specificity ATP-binding cassette transporter ABCG2 (Q9UNQ0; physiological direction left-to-right; experimental; PMID:36749388, PMID:19506252, PMID:20368174, PMID:22132962, PMID:31003562)
- Bos taurus (Bovine): ABCC4, ATP-binding cassette sub-family C member 4 (A0AAA9T569; by similarity); ABCG2, Broad substrate specificity ATP-binding cassette transporter ABCG2 (Q4GZT4; physiological direction left-to-right; by similarity)
- Macaca mulatta (Rhesus macaque): ABCG2, Broad substrate specificity ATP-binding cassette transporter ABCG2 (Q5MB13; physiological direction left-to-right; by similarity)
- Mus musculus (Mouse): Abcc4, ATP-binding cassette sub-family C member 4 (E9Q236; physiological direction left-to-right; by similarity); Abcg2, Broad substrate specificity ATP-binding cassette transporter ABCG2 (Q7TMS5; physiological direction left-to-right; by similarity)
- Rattus norvegicus (Rat): Abcc4, ATP-binding cassette subfamily C member 4 (F1M3J4; physiological direction left-to-right; by similarity); Abcg2, Broad substrate specificity ATP-binding cassette transporter ABCG2 (Q80W57; physiological direction left-to-right; by similarity)
- Sus scrofa (Pig): ABCG2, Broad substrate specificity ATP-binding cassette transporter ABCG2 (Q8MIB3; physiological direction left-to-right; by similarity)

Literature: PMID:19506252

These participants make up RHEA:16461: urate(in) + ATP + H2O = urate(out) + ADP + phosphate + H(+)
